Type: protein
Organism: Homo sapiens

Curated causal relations that act on it:
- CDX2 (Homeobox protein CDX-2) increases the expression of [this protein] by transcriptional regulation.
  Evidence (PMID 22326557; Homo sapiens): TNF-α-induced down-regulation of CDX2 suppresses [this protein] expression in colitis 

Regulated entity: MEP1A
Identifier: Q16819
Protein name: Meprin A subunit alpha